1D-myo-inositol (3,6)-bisphosphate (cpd23148) in ModelSEED biochemistry

formula C6H10O12P2, charge -4, mass 340.0; SMILES O=P([O-])([O-])O[C@H]1[C@@H](O)[C@@H](O)[C@H](OP(=O)([O-])[O-])[C@@H](O)[C@@H]1O; InChIKey PELZSPZCXGTUMR-ADOSBGCESA-J

Synonyms: D-myo-inositol (3,6)-bisphosphate; I(3,6)P2; Ins(3,6)P2; inositol (3,6)-bisphosphate

MetaCyc CPD-11930

Formed in:
- ATP + Inositol 3-phosphate <=> ADP + H+ + 1D-myo-inositol (3,6)-bisphosphate (rxn21282)
Consumed in:
- ATP + 1D-myo-inositol (3,6)-bisphosphate <=> ADP + H+ + 1D-myo-inositol (3,4,6)-trisphosphate (rxn21283)